MNXR191116: D-glycero-beta-D-manno-heptose 1,7-bisphosphate 7-phosphohydrolase

Reaction: D-glycero-beta-D-manno-heptose 1-phosphate (MNXM1107955) + phosphate (MNXM9) = D-glycero-beta-D-manno-heptose 1,7-bisphosphate (MNXM731697) + H2O (WATER)
Mass and charge balanced.
EC numbers: 3.1.3.82 (D-glycero-beta-D-manno-heptose 1,7-bisphosphate 7-phosphatase)

The same reaction in each source database:
- KEGG R05647 (D-glycero-beta-D-manno-heptose 1,7-bisphosphate 7-phosphohydrolase): D-glycero-beta-D-manno-Heptose 1,7-bisphosphate + H2O <=> D-glycero-beta-D-manno-Heptose 1-phosphate + Orthophosphate
- MetaCyc RXN0-4361: D-glycero-beta-D-manno-heptose 1,7-bisphosphate + H2O => D-glycero-beta-D-manno-heptose 1-phosphate + phosphate
- Rhea 28518: D-glycero-beta-D-manno-heptose 1,7-bisphosphate + H2O = D-glycero-beta-D-manno-heptose 1-phosphate + phosphate
- ModelSEED rxn03919 (D-glycero-beta-D-manno-heptose 1,7-bisphosphate 7-phosphohydrolase; D-glycero-D-manno-heptose1-7-bisphosphatephosphatase; D-glycero-beta-D-manno-heptose 1,7-bisphosphate 7-phosphatase; R05647; gmhB (gene name); yaeD (gene name)): H2O + D-Glycero-D-manno-heptose1-7-bisphosphate = Phosphate + D-Glycero-D-manno-heptose1-phosphate
